Reaction: UDP + Hyp(4-b1)Ara[(2-b1)Ara(2-a1)Gal(2-b1)Ara](3-a1)Gal = UDP-alpha-D-galactose + Hyp(4-b1)Ara(2-b1)Ara(2-a1)Gal(5-b1)Ara
Not balanced or not checked.
Compounds:
- UDP (MNXM1102128; chebi:58223), C9H11N2O12P2, charge -3, SMILES O=C1C=CN([C@@H]2O[C@H](COP(=O)([O-])OP(=O)([O-])[O-])[C@@H](O)[C@H]2O)C(=O)N1
- Hyp(4-b1)Ara[(2-b1)Ara(2-a1)Gal(2-b1)Ara](3-a1)Gal (MNXM148284; biggM:4hproara_aragalara_gal)
- UDP-alpha-D-galactose (MNXM1104754; chebi:66914), C15H22N2O17P2, charge -2, SMILES O=C1C=CN([C@@H]2O[C@H](COP(=O)([O-])OP(=O)([O-])O[C@H]3O[C@H](CO)[C@H](O)[C@H](O)[C@H]3O)[C@@H](O)[C@H]2O)C(=O)N1
- Hyp(4-b1)Ara(2-b1)Ara(2-a1)Gal(5-b1)Ara (MNXM147485; biggM:4hproaraaragalara)

The same reaction in each source database:
- BiGG: UDP C9H11N2O12P2 + Hyp(4-b1)Ara[(2-b1)Ara(2-a1)Gal(2-b1)Ara](3-a1)Gal = UDPgalactose + Hyp(4-b1)Ara(2-b1)Ara(2-a1)Gal(5-b1)Ara
- ModelSEED: UDP-galactose + Hyp(4-b1)Ara(2-b1)Ara(2-a1)Gal(5-b1)Ara = UDP + Hyp(4-b1)Ara[(2-b1)Ara(2-a1)Gal(2-b1)Ara](3-a1)Gal

Names: UDP-galactose:O-glycan 1,3-alpha-D-galactosyltransferase (4hproara(aragalara)gal); R_A3GALT2

Source identifiers: BiGG A3GALT2, ModelSEED rxn35328
MetaNetX MNXR180911
